Relations of Homo sapiens ZNF732 in Comparative Toxicogenomics Database, through Pathway Commons

ZNF732 is affected by benzo[a]pyrene [PMID 27901495]; bisphenol A [PMID 31601247]; p-chloromercuribenzoic acid [PMID 27188386]; potassium chromate [PMID 22714537]; sodium arsenite [PMID 22714537].